Automatic matches of the figure's words to Homo sapiens gene names (unchecked): GABPA, NFE2L2, MAPK3, MAPK1, AKR1C1, ESR1, ERAL1

Caption: NRF2 hormonal regulation. Oestrogens (E2) modulate NRF2 activity through both genomic and non-genomic mechanisms. Upon binding to oestrogen receptors (ERs), E2 enhances NRF2 gene transcription via oestrogen response elements (EREs). E2 can also further promote NRF2 activation through PI3K/AKT and ERK1/2 signalling pathways, leading to increased NRF2 stabilisation and nuclear accumulation. In turn, NRF2 contributes to the regulation of oestrogen signalling by binding antioxidant response elements (AREs) within the ERβ promoter, thereby influencing ERβ expression and supporting a bidirectional regulatory relationship between these pathways. Progesterone has been reported to upregulate NRF2 activity; however, whether this occurs through direct progesterone receptor signalling or indirectly via modulation of upstream redox pathways remains to be clarified. Notably, the NRF2 downstream target AKR1C1 metabolises progesterone to 20α-hydroxyprogesterone, reducing progesterone bioactivity and potentially contributing to resistance to progestin-based therapies. The effects of androgens on NRF2 appear more complex and are highly context-dependent, varying according to tissue type, hormonal concentration, and oxidative status
Paper: Sex-based differences in the NRF2 oxidative stress response: Implications for precision therapeutics. Giusy Russomanno, et al. Redox Biol. 2026 May;92(NA). PMC13068538, F2
Pathway figure: NRF2 hormonal regulation
